beta-6DManHep-(1->3)-alpha-D-GlcNAc-PP-undecaprenol (cpd47358) in ModelSEED biochemistry

formula C70H115NO17P2, charge -2, mass 1304.622; SMILES CC(=O)N[C@H]1[C@@H](OP(=O)([O-])OP(=O)([O-])OC/C=C(/C)CC/C=C(/C)CC/C=C(/C)CC/C=C(/C)CC/C=C(/C)CC/C=C(/C)CC/C=C(/C)CC/C=C(/C)CC/C=C(\C)CC/C=C(\C)CCC=C(C)C)O[C@H](CO)[C@@H](O)[C@@H]1O[C@@H]1O[C@H](CCO)[C@@H](O)[C@H](O)[C@@H]1O; InChIKey HQBPBIDBZYWOKM-GSKKMKFWSA-L

Synonyms: beta-6-deoxy-D-manno-heptosyl-(1->3)-N-acetyl-alpha-D-glucosaminyl-diphospho-ditrans,octacis-undecaprenol

MetaCyc CPD-24304

Formed in:
- Undecaprenyl diphospho N-acetyl-glucosamine + GDP-6-deoxy-D-manno-heptose <=> GDP + H+ + beta-6DManHep-(1->3)-alpha-D-GlcNAc-PP-undecaprenol (rxn57150)
Consumed in:
- dTDP-D-beta-fucofuranose + beta-6DManHep-(1->3)-alpha-D-GlcNAc-PP-undecaprenol <=> H+ + dTDP + beta-D-Fucf-(1->3)-beta-6DManHep-(1->3)-alpha-D-GlcNAc-PP-undecaprenol (rxn59012)